Pathway figure: Schematic display of potential biomolecular targets of vanadium compounds within the human cell
Paper: Chimeric design, synthesis, and biological assays of a new nonpeptide insulin-mimetic vanadium compound to inhibit protein tyrosine phosphatase 1B. Thomas Scior, et al. Drug Des Devel Ther. 2010;4:231-242. PMC2948933, Figure 1
Possible Homo sapiens genes, matched automatically to the figure's text: SLC2A4, WDR11, PPY

Caption: Schematic display of potential biomolecular targets of vanadium compounds within the human cell. The metabolic pathway of the insulin cascade is depicted. A double line symbolizes the cellular membrane, with the extracellular part above and the intracellular part below.Abbreviations: Letter V, possible vanadium target; P/PY, tyrosine residue phosporilated/nonphosphorylated; RPTK, receptor protein tyrosine kinase (positive regulator); PTP, protein tyrosine phosphatase (negative regulator); Y-prot, nonphosphorylated cytosolic protein; PY-prot, phosphorylated cytosolic protein; SRI-1, substrate 1 for the insulin receptor; Cyt-PTK, cytosolic protein tyrosine kinase.
